Reaction: 3'-dephospho-CoA (MNXM1104543) + ATP (MNXM3) = adenine (MNXM168) + 2'-(5''-triphospho-alpha-D-ribosyl)-3'-dephospho-CoA (MNXM733374)
Mass and charge balanced.

The same reaction in each source database:
- BiGG: 2'-(5''-triphosphoribosyl)-3'-dephospho-CoA + Adenine = ATP C10H12N5O13P3 + Dephospho-CoA
- KEGG: ATP + Dephospho-CoA <=> 2'-(5-Triphosphoribosyl)-3'-dephospho-CoA + Adenine
- MetaCyc: 3'-dephospho-CoA + ATP => 2'-(5''-triphospho-alpha-D-ribosyl)-3'-dephospho-CoA + adenine
- Rhea: 3'-dephospho-CoA + ATP = 2'-(5''-triphospho-alpha-D-ribosyl)-3'-dephospho-CoA + adenine
- ModelSEED: ATP + Dephospho-CoA = Adenine + 2'-(5''-triphosphoribosyl)-3'-dephospho-CoA

Names: Triphosphoribosyl-dephospho-CoA synthase; ATP:3'-dephospho-CoA 5-triphospho-alpha-D-ribosyltransferase; ATP:3'-dephospho-CoA 5-triphosphoribosyltransferase; 2'-(5''-triphosphoribosyl)-3-dephospho-CoA synthase; ATP:3-dephospho-CoA 5''-triphosphoribosyltransferase; ATP:dephospho-CoA 5'-triphosphoribosyl transferase; ATP:dephospho-CoA 5-triphosphoribosyl transferase; CitG; MadG; MdcB; R09675; triphosphoribosyl-dephospho-CoA synthase
EC numbers: 2.4.2.52 (triphosphoribosyl-dephospho-CoA synthase); 2.7.8.25 (Transferred entry: 2.4.2.52)
Source identifiers: BiGG TPRDCOAS, KEGG R09675, MetaCyc 2.7.8.25-RXN, Rhea 15117, ModelSEED rxn09320
MetaNetX MNXR146575
